Csnk2a1 (casein kinase 2 alpha 1)
Rattus norvegicus, PhosphoSitePlus regulatory sites

Protein type: EC 2.7.11.1; KINASE; Kinase, protein; Protein kinase, Other; Protein kinase, Ser/Thr (non-receptor)
UniProt: P19139

Modified sites with a known effect (1):
- Y255 phosphorylation: VLGTEDLyDYIDKYN | domain Pkinase | process: autophagy, induced | PMID 37237886
